Curated chemical-gene interactions, Comparative Toxicogenomics Database
Organism: Mus musculus

The compound results in increased expression of protein:
- Il2 (PMID 22381623)

The compound results in decreased activity of protein:
- Il4i1 (PMID 15383589)

Interactions in context:
- NAT2 protein results in increased acetylation of the compound (PMID 15627487)

Effects on cell and tissue processes:
- [Testosterone results in increased xenobiotic metabolic process] which results in increased acetylation of the compound, in Kidney (PMID 8437129)

Compound: 4-Aminobenzoic Acid (MeSH D010129)
